OR52H1 (Homo sapiens): relations recorded in Comparative Toxicogenomics Database
This database curates links between chemicals and genes. Its gene-to-gene pairs are inferred by rule, often only because both genes are linked to the same chemical, so the cited papers may not show a direct effect.

OR52H1 is affected by Arsenic [PMID 25304211]; CGP 52608 [PMID 28238834]; atrazine [PMID 22378314]; benzo[a]pyrene [PMID 27901495]; disodium selenite [PMID 18175754]; sunitinib [PMID 31533062].
OR52H1 is in a complex with RORA.